Organism: Loligo forbesii (Veined squid)

Member: Cytochrome c oxidase subunit 1, gene COI, UniProt Q9TGE6, EC 7.1.1.9
  4 Fe(II)-[cytochrome c] + O2 + 8 H(+)(in) => 4 Fe(III)-[cytochrome c] + 2 H2O + 4 H(+)(out) [RHEA:11436]
  Cofactors: heme, Cu cation
  Location: Mitochondrion inner membrane; Multi-pass membrane protein
  Evidence for the pathway: by similarity

Pathway: oxidative phosphorylation (energy metabolism) in Loligo forbesii (Veined squid).
